Streptomyces lividans major secretory route (Sec pathway)
The Cellular Mechanisms that Ensure an Efficient Secretion in Streptomyces. Sonia Gullón, et al. Antibiotics (Basel). 2018 Jun;7(2):33. PMC6022935, F1

Streptomyces lividans major secretory route (Sec pathway). The secretory protein precursor is targeted to the membrane translocation complex by SRP, which is a GTP-dependent process, that requires the help of the FtsY receptor. When the signal peptidases (exemplified by the major signal peptidase, SipY) act, the SRP components are released to be used again. The extracellular presence of incorrectly folded mature proteins triggers the expression of the CssRS two-component system, which, in turn, induces the synthesis of the three HtrA-like proteins that are working cooperatively and degrades the incorrectly folded extracellular proteins. The acquisition of an active, correctly folded structure may need the action of enzymes involved in the formation of disulfide bonds (Dsbs) and/or peptidyl-prolyl cis-trans isomerases (FKBP-like).

Candidate Homo sapiens genes, from OCR of the figure and alias matching: HTRA1, HTRA2, TRB
